Organism: Mus musculus
Source: CORUM 5.0

Subunits:
- Gnb1
- Gng2
- Hdac5

Complex: Gnb1-Gng2-Hdac5 complex